MNXR129702: reaction in the MetaNetX namespace

Reaction: H(+) (MNXM1) + 4-nitroaniline (MNXM2087) + L-glutamate (MNXM741173) = gamma-glutamyl-p-nitroanilide (MNXM89534) + H2O (WATER)
Mass and charge balanced.
EC numbers: 2.3.2.2 (gamma-glutamyltransferase); 3.4.11.10 (bacterial leucyl aminopeptidase); 3.4.19.3 (pyroglutamyl-peptidase I)

The same reaction in each source database:
- SABIO-RK 10420: H2O + L-gamma-Glutamyl-p-nitroanilide = L-Glutamate + 4-Nitroaniline
